A compound

## Properties
  Formula: C15H22N2O18P2
  Exact mass: 580.0343
  Mol weight: 580.28

## Reactions
  UDP-alpha-D-galactose + 2 NAD+ + H2O <=> this compound + 2 NADH + 2 H+ (R00501, EC 1.1.1.-)
  UDP-glucuronate <=> this compound (R01385, EC 5.1.3.6)
  this compound + Diphosphate <=> 1-Phospho-alpha-D-galacturonate + UTP (R02634, EC 2.7.7.-)
  this compound <=> UDP-L-arabinose + CO2 (R02636, EC 4.1.1.67)
  this compound + Pectate <=> UDP + Pectate (R04343, EC 2.4.1.43)
  n UDP-D-galacturonate <=> n UDP + Pectin (R05191, EC 2.4.1.43)

## Pathways
  Ascorbate and aldarate metabolism (map00053)
  Amino sugar and nucleotide sugar metabolism (map00520)
  Metabolic pathways (map01100)
  Biosynthesis of cofactors (map01240)
  Biosynthesis of nucleotide sugars (map01250)

## Modules
  UDP-GlcA/GalA biosynthesis, UDP-Glc => UDP-GlcA => UDP-GalA (M00999)

## Classification
  Nucleotide sugars [br08020.html] > Monosaccharides vs nucleotides

The compound described above: UDP-D-galacturonate
KEGG compound C00617
Also called: UDPgalacturonate; UDP-alpha-D-galacturonate

## Comment
  Same as: G11110

## Cross-references
  PubChem: 3891
  ChEBI: 16085
  PDB-CCD: UGB[PDBj]
  J-GLOBAL: J634.611A
